alginate degradation locus of Pseudoalteromonas atlantica (PUL0152)
============================================================

Experimentally studied polysaccharide utilization locus (dbCAN-PUL).
Substrate: alginate
Direction: degradation
Organism: Pseudoalteromonas atlantica
Genome: CP000388.1, 4406812-4416529
Loci: PATL_RS18725-PATL_RS18760 (Patl_3654-Patl_3661 )
Evidence: sequence homology analysis
PMID: 30524390
CAZyme families: PL6|PL6_1
Paper: Evolutionary Evidence of Algal Polysaccharide Degradation Acquisition by Pseudoalteromonas carrageenovora 9(T) to Adapt to Macroalgal Niches. 30524390, Front Microbiol. 2018 Nov 22;9:2740. doi: 10.3389/fmicb.2018.02740. eCollection 2018.

About half of seaweed biomass is composed of polysaccharides. Most of these complex polymers have a marked polyanionic character. For instance, the red algal cell wall is mainly composed of sulfated galactans, agars and carrageenans, while brown algae contain alginate and fucose-containing sulfated polysaccharides (FCSP) as cell wall polysaccharides. Some marine heterotrophic bacteria have developed abilities to grow on such macroalgal polysaccharides. This is the case of Pseudoalteromonas carrageenovora 9(T) (ATCC 43555(T)), a marine gammaproteobacterium isolated in 1955 and which was an early model organism for studying carrageenan catabolism. We present here the genomic analysis of P. carrageenovora. Its genome is composed of two chromosomes and of a large plasmid encompassing 109 protein-coding genes. P. carrageenovora possesses a diverse repertoire of carbohydrate-active enzymes (CAZymes), notably specific for the degradation of macroalgal polysaccharides (laminarin, alginate, FCSP, carrageenans). We confirm these predicted capacities by screening the growth of P. carrageenovora with a large collection of carbohydrates. Most of these CAZyme genes constitute clusters located either in the large chromosome or in the small one. Unexpectedly, all the carrageenan catabolism-related genes are found in the plasmid, suggesting that P. carrageenovora acquired its hallmark capacity for carrageenan degradation by horizontal gene transfer (HGT). Whereas P. carrageenovora is able to use lambda-carrageenan as a sole carbon source, genomic and physiological analyses demonstrate that its catabolic pathway for kappa- and iota-carrageenan is incomplete. This is due to the absence of the recently discovered 3,6-anhydro-D-galactosidase genes (GH127 and GH129 families). A genomic comparison with 52 Pseudoalteromonas strains confirms that carrageenan catabolism has been recently acquired only in a few species. Even though the loci for cellulose biosynthesis and alginate utilization are located on the chromosomes, they were also horizontally acquired. However, these HGTs occurred earlier in the evolution of the Pseudoalteromonas genus, the cellulose- and alginate-related loci being essentially present in one large, late-diverging clade (LDC). Altogether, the capacities to degrade cell wall polysaccharides from macroalgae are not ancestral in the Pseudoalteromonas genus. Such catabolism in P. carrageenovora resulted from a succession of HGTs, likely allowing an adaptation to the life on the macroalgal surface.

Genes in order:

Patl_3654, 1-1386 (-): transporter, TC 3.D.2.2.1
Patl_3655, 1399-1680 (-): transporter, TC 3.D.2.2.1
Patl_3656, 1680-2849 (-): transporter, TC 3.D.2.2.1
Patl_3657, 3005-3928 (-): signal transduction protein, PfkB
Patl_3658, 3993-5291 (-): transporter, TC 2.A.1.14.25
Patl_3659, 5349-7613 (-): CAZyme, PL6 + PL6_1
Patl_3660, 8137-8874 (+): transcription factor, GntR,DBD-SUPERFAMILY + 0039384
Patl_3661, 8972-9718 (-): short-chain dehydrogenase/reductase SDR